Pathway figure: Understanding the Biochemical Basis of Temperature-Induced Lipid Pathway Adjustments in Plants
Paper: Understanding the Biochemical Basis of Temperature-Induced Lipid Pathway Adjustments in Plants. Qiang Li, et al. Plant Cell. 2015 Jan;27(1):86-103. PMC4330585, F9

Caption: Glycerolipid Pathway Coordination in Response to Growth Temperature.Glycerolipid species derived from the eukaryotic pathway are shown in gray (sn-1/sn-2, C18/C18 or C16/C18); glycerolipids originating from the prokaryotic pathway are in green (sn-1/sn-2, C18/C16). Blue arrows denote trends associated with increase in growth temperature, whereas the orange arrow indicates changes associated with decrease in growth temperature. Higher temperature suppresses the prokaryotic pathway and promotes lipid trafficking from the to chloroplast. moieties of C18/C18 and 16:0/C18 derived from the are differentially transported to the chloroplast for the biosynthesis of and . Higher temperature induces the trafficking of (16:0/C18), while lower temperature stimulates the channeling of (C18/C18). FAD2, FAD5, and ACT1 are key genes influencing fatty acid flux sharing between the two glycerolipid pathways.
